Relations of Homo sapiens 5alpha-pregnane-3,20-dione in Comparative Toxicogenomics Database, through Pathway Commons

5alpha-pregnane-3,20-dione is produced from progesterone.